D-Tryptophanyl-tRNA-Trp (cpd36993) in ModelSEED biochemistry

formula C39H44N13O22P3R, charge -3; SMILES *OP(=O)([O-])OC[C@H]1O[C@@H](n2ccc(N)nc2=O)[C@H](O)[C@@H]1OP(=O)([O-])OC[C@H]1O[C@@H](n2ccc(N)nc2=O)[C@H](O)[C@@H]1OP(=O)([O-])OC[C@H]1O[C@@H](n2cnc3c(N)ncnc32)[C@H](OC(=O)[C@H](N)Cc2c[nH]c3ccccc23)[C@@H]1O

Synonyms: D-tryptophanyl-tRNA(Trp); a D-tryptophanyl-[tRNATrp]

MetaCyc D-Tryptophanyl-tRNA-Trp

Consumed in:
- H2O + H+ + D-Tryptophanyl-tRNA-Trp <=> D-Tryptophan + TRP-tRNAs (rxn43167, EC 3.1.1.96)
- H2O + D-Tryptophanyl-tRNA-Trp <=> D-Tryptophan + tRNA(Trp) (rxn56787)